folate transformations I

Source: MetaCyc pathway diagram

Processes:
1. a 5,10-methylenetetrahydrofolate + 2 a reduced ferredoxin [iron-sulfur] cluster + 2 H+ => a 5-methyltetrahydrofolate + 2 an oxidized ferredoxin [iron-sulfur] cluster
2. a 5-methyltetrahydrofolate + dimethyl sulfide + H+ => trimethyl sulfonium + a tetrahydrofolate
   catalysed by: trimethylsulfonium-tetrahydrofolate methyltransferase
3. a tetrahydrofolate + ser <=> a 5,10-methylenetetrahydrofolate + gly + H2O
   catalysed by: GlyA; serine hydroxymethyltransferase 1; SHMT; serine hydroxymethyltransferase, mitochondrial; serine hydroxymethyltransferase (needs or is activated by a tetrahydrofolate) (inhibited by Ca2+, Na+, PLP, glyoxylate, K+); serine hydroxymethyltransferase, cytosolic; GlyA (needs or is activated by PLP) (inhibited by chloride, 5,5'-dithio-bis-2-nitrobenzoate, D-ala, methylmethanethiosulfonate); serine hydroxymethyltransferase [mitochondrion]; serine hydroxymethyltransferase (needs or is activated by PLP) (inhibited by pyridoxamine 5'-phosphate)
4. a 5,10-methylenetetrahydrofolate + NAD+ => NADH + a 5,10-methenyltetrahydrofolate
5. NADP+ + a 5,10-methylenetetrahydrofolate <=> NADPH + a 5,10-methenyltetrahydrofolate
   catalysed by: methylenetetrahydrofolate dehydrogenase (inhibited by ATP); FolD; FolD (inhibited by NAD+); C1-THF synthase; 5,10-methylenetetrahydrofolate dehydrogenase [multifunctional]; MtdA; FolD (inhibited by ATP, GTP, 2-mercaptoethanol, IMP, 10-formyl-tetrahydrofolate mono-L-glutamate, tris)
6. ATP + a (6S)-5-formyltetrahydrofolate => a 5,10-methenyltetrahydrofolate + phosphate + ADP
   catalysed by: 5,10-methenyltetrahydrofolate synthetase (needs or is activated by ATPγS); MTHFS; 5-formyltetrahydrofolate cycloligase [mitochondrion]; Fau
7. a 5,10-methenyltetrahydrofolate + H2O <=> H+ + a 10-formyltetrahydrofolate
   catalysed by: 5,10-methylenetetrahydrofolate dehydrogenase [multifunctional] (inhibited by 7,8-dihydrofolate monoglutamate); 5,10-methylenetetrahydrofolate dehydrogenase [multifunctional]; C1-THF synthase; FolD (inhibited by 10-formyl-tetrahydrofolate mono-L-glutamate); FolD; FchA; methenyltetrahydrofolate cyclohydrolase
8. formate + ATP + a tetrahydrofolate => a 10-formyltetrahydrofolate + ADP + phosphate
   catalysed by: 10-formyltetrahydrofolate synthetase; FtfL; Fhs (needs or is activated by K+, ammonium) (inhibited by phosphate); C1-THF synthase
9. a 10-formyltetrahydrofolate + H2O => H+ + a tetrahydrofolate + formate
   catalysed by: 10-formyltetrahydrofolate dehydrogenase 2; PurU (needs or is activated by met) (inhibited by gly); 10-formyltetrahydrofolate dehydrogenase 1
10. gly + NAD+ + a tetrahydrofolate <=> a 5,10-methylenetetrahydrofolate + CO2 + NADH + ammonium
   catalysed by: glycine decarboxylase (glycine decarboxylase P protein, glycine decarboxylase L protein, AT2G35120, glycine decarboxylase T protein); glycine cleavage system (GcvP, Lpd, GcvT, lipoyl-GcvH-protein); GCV (aminomethyltransferase, glycine decarboxylase subunit, lipoamide dehydrogenase); glycine decarboxylase (glycine decarboxylase P protein, AT2G35370, glycine decarboxylase L protein, glycine decarboxylase T protein)
11. a 5,10-methylenetetrahydrofolate + NADH + H+ => a 5-methyltetrahydrofolate + NAD+
   catalysed by: MetF; 5,10-methylenetetrahydrofolate reductase
12. L-homocysteine + a 5-methyltetrahydrofolate => met + a tetrahydrofolate
   catalysed by: MetH (needs or is activated by methylcobalamin, Zn2+) (inhibited by met, tetrahydropteroyl mono-L-glutamate); MetH; MetE; methionine synthase

Identifier: PWY-2201
